EC 2.1.1.144: trans-aconitate 2-methyltransferase (BRENDA)
Reaction: S-adenosyl-L-methionine + trans-aconitate = S-adenosyl-L-homocysteine + (E)-3-(methoxycarbonyl)pent-2-enedioate
Class: Transferases > Transferring one-carbon groups > Methyltransferases
Synonyms: trans-aconitate methyltransferase

Protein:
- Escherichia coli [Cai 1999, Cai 2001a, Cai 2001b]
- tam (Q9K3T2); Streptomyces coelicolor, Streptomyces coelicolor ATCC BAA-471 [Huang 2015]

Natural substrates and products:
- S-adenosyl-L-methionine + trans-aconitate -> S-adenosyl-L-homocysteine + (E)-3-(methoxycarbonyl)pent-2-enedioate; Escherichia coli [Cai 1999, Cai 2001a, Cai 2001b]

Substrates and products:
- S-adenosyl-L-methionine + (2R,3S)-isocitrate -> S-adenosyl-L-homocysteine + ?; Escherichia coli [Cai 1999, Cai 2001a]
- S-adenosyl-L-methionine + cis-aconitate -> S-adenosyl-L-homocysteine + (E)-3-(methoxycarbonyl)pent-2-enedioate; Escherichia coli [Cai 1999, Cai 2001a]
- S-adenosyl-L-methionine + citrate -> S-adenosyl-L-homocysteine + ?; Escherichia coli [Cai 1999, Cai 2001a]
- S-adenosyl-L-methionine + DL-isocitrate -> S-adenosyl-L-homocysteine + ?; Escherichia coli [Cai 1999, Cai 2001a]

Inhibitors (-):
- trans-aconitate (0.5-1 mM, when cis-aconitate is used as substrate); Escherichia coli [Cai 2001b]

KM:
- 0.32 mM for trans-aconitate; Escherichia coli [Cai 1999]
- 0.52 mM for trans-aconitate; Escherichia coli [Cai 2001a]
- 10.4 mM for (2R,3S)-isocitrate; Escherichia coli [Cai 2001a]
- 23.1 mM for DL-isocitrate; Escherichia coli [Cai 2001a]
- 33 mM for cis-aconitate; Escherichia coli [Cai 1999]
- 36 mM for cis-aconitate; Escherichia coli [Cai 2001a]
- 45 mM for citrate; Escherichia coli [Cai 1999]
- 5 mM for DL-isocitrate; Escherichia coli [Cai 1999]
- 7.1 mM for citrate; Escherichia coli [Cai 1999]
- 9.1 mM for (2R,3S)-isocitrate; Escherichia coli [Cai 1999]

Function:
- physiological function (transcription is regulated by transcription factor TamR. TamR additionally regulates expression of malate synthase AceB, malate dehydrogenase Mdh and isocitrate dehydrogenase Idh, which are are upregulated in vivo when citrate and trans-aconitate accumulate); Streptomyces coelicolor [Huang 2015]

Localisation:
- cytosol; Escherichia coli [Cai 1999, Cai 2001a, Cai 2001b]

Cloning:
- expression in a Escherichia coli BL21; Escherichia coli [Cai 1999]

Names used:
- SCO3132; Streptomyces coelicolor [Huang 2015]
- TAM; Streptomyces coelicolor [Huang 2015]

References:
[Cai 1999] Cai, H.; Clarke, S. A novel methyltransferase catalyzes the methyl esterification of trans-aconitate in Escherichia coli (1999), J. Biol. Chem., 274, 13470-13479.
[Cai 2001a] Cai, H.; Dumlao, D.; Katz, J.E.; Clarke, S. Identification of the gene and characterization of the activity of the trans-aconitate methyltransferase in Saccharomyces cerevisiae (2001), Biochemistry, 40, 13699-13709.
[Cai 2001b] Cai, H.; Strouse, J.; Dumlao, D.; Jung, M.E.; Clarke, S. Distinct reactions catalyzed by bacterial and yeast trans-aconitate methyltransferase (2001), Biochemistry, 40, 2210-2219.
[Huang 2015] Huang, H.; Sivapragasam, S.; Grove, A. The regulatory role of Streptomyces coelicolor TamR in central metabolism (2015), Biochem. J., 466, 347-358 .